Members of one enzyme class:

- alcohol dehydrogenase. (1) a primary alcohol + NAD(+) = an aldehyde + NADH + H(+). (2) a secondary alcohol + NAD(+) = a ketone + NADH + H(+)
- alcohol dehydrogenase (NADP(+)). a primary alcohol + NADP(+) = an aldehyde + NADPH + H(+)
- homoserine dehydrogenase. (1) L-homoserine + NAD(+) = L-aspartate 4-semialdehyde + NADH + H(+). (2) L-homoserine + NADP(+) = L-aspartate 4-semialdehyde + NADPH + H(+)
- (R,R)-butanediol dehydrogenase. (R,R)-butane-2,3-diol + NAD(+) = (R)-acetoin + NADH + H(+)
- Transferred entry: 1.1.1.303 (diacetyl reductase [(R)-acetoin forming]) and 1.1.1.304 (diacetyl reductase [(S)-acetoin forming])
- glycerol dehydrogenase. glycerol + NAD(+) = dihydroxyacetone + NADH + H(+)
- propanediol-phosphate dehydrogenase. propane-1,2-diol 1-phosphate + NAD(+) = hydroxyacetone phosphate + NADH + H(+)
- glycerol-3-phosphate dehydrogenase (NAD(+)). sn-glycerol 3-phosphate + NAD(+) = dihydroxyacetone phosphate + NADH + H(+)
- D-xylulose reductase. xylitol + NAD(+) = D-xylulose + NADH + H(+)
- L-xylulose reductase. xylitol + NADP(+) = L-xylulose + NADPH + H(+)
- D-arabinitol 4-dehydrogenase. D-arabinitol + NAD(+) = D-xylulose + NADH + H(+)
- L-arabinitol 4-dehydrogenase. L-arabinitol + NAD(+) = L-xylulose + NADH + H(+)
- L-arabinitol 2-dehydrogenase. L-arabinitol + NAD(+) = L-ribulose + NADH + H(+)
- L-iditol 2-dehydrogenase. L-iditol + NAD(+) = keto-L-sorbose + NADH + H(+)
- D-iditol 2-dehydrogenase. D-iditol + NAD(+) = keto-D-sorbose + NADH + H(+)
- galactitol 2-dehydrogenase. galactitol + NAD(+) = keto-D-tagatose + NADH + H(+)
- mannitol-1-phosphate 5-dehydrogenase. D-mannitol 1-phosphate + NAD(+) = beta-D-fructose 6-phosphate + NADH + H(+)
- inositol 2-dehydrogenase. myo-inositol + NAD(+) = scyllo-inosose + NADH + H(+)
- glucuronate reductase. L-gulonate + NADP(+) = aldehydo-D-glucuronate + NADPH + H(+)
- glucuronolactone reductase. L-gulono-1,4-lactone + NADP(+) = D-glucurono-3,6-lactone + NADPH + H(+)
- aldose reductase. (1) an alditol + NAD(+) = an aldose + NADH + H(+). (2) an alditol + NADP(+) = an aldose + NADPH + H(+)
- UDP-glucose 6-dehydrogenase. UDP-alpha-D-glucose + 2 NAD(+) + H2O = UDP-alpha-D-glucuronate + 2 NADH + 3 H(+)
- histidinol dehydrogenase. L-histidinol + 2 NAD(+) + H2O = L-histidine + 2 NADH + 3 H(+)
- quinate/shikimate dehydrogenase (NAD(+)). L-quinate + NAD(+) = 3-dehydroquinate + NADH + H(+)
- shikimate dehydrogenase (NADP(+)). shikimate + NADP(+) = 3-dehydroshikimate + NADPH + H(+)
- glyoxylate reductase. glycolate + NAD(+) = glyoxylate + NADH + H(+)
- L-lactate dehydrogenase. (S)-lactate + NAD(+) = pyruvate + NADH + H(+)
- D-lactate dehydrogenase. (R)-lactate + NAD(+) = pyruvate + NADH + H(+)
- glycerate dehydrogenase. (R)-glycerate + NAD(+) = 3-hydroxypyruvate + NADH + H(+)
- 3-hydroxybutyrate dehydrogenase. (R)-3-hydroxybutanoate + NAD(+) = acetoacetate + NADH + H(+)
- 3-hydroxyisobutyrate dehydrogenase. 3-hydroxy-2-methylpropanoate + NAD(+) = 2-methyl-3-oxopropanoate + NADH + H(+)
- Transferred entry: 1.1.1.1 (alcohol dehydrogenase)
- Transferred entry: 1.1.1.2 (alcohol dehydrogenase (NADP(+)))
- hydroxymethylglutaryl-CoA reductase (NADPH). (R)-mevalonate + 2 NADP(+) + CoA = (3S)-3-hydroxy-3-methylglutaryl-CoA + 2 NADPH + 2 H(+)
- 3-hydroxyacyl-CoA dehydrogenase. a (3S)-3-hydroxyacyl-CoA + NAD(+) = a 3-oxoacyl-CoA + NADH + H(+)
- acetoacetyl-CoA reductase. a (3R)-3-hydroxyacyl-CoA + NADP(+) = a 3-oxoacyl-CoA + NADPH + H(+)
- (S)-malate dehydrogenase (NAD(+), oxaloacetate-forming). (S)-malate + NAD(+) = oxaloacetate + NADH + H(+)
- malate dehydrogenase (oxaloacetate-decarboxylating). (1) (S)-malate + NAD(+) = pyruvate + CO2 + NADH. (2) oxaloacetate + H(+) = pyruvate + CO2
- malate dehydrogenase (decarboxylating). (S)-malate + NAD(+) = pyruvate + CO2 + NADH
- malate dehydrogenase (oxaloacetate-decarboxylating) (NADP(+)). (1) (S)-malate + NADP(+) = pyruvate + CO2 + NADPH. (2) oxaloacetate + H(+) = pyruvate + CO2
- isocitrate dehydrogenase (NAD(+)). D-threo-isocitrate + NAD(+) = 2-oxoglutarate + CO2 + NADH
- isocitrate dehydrogenase (NADP(+)). D-threo-isocitrate + NADP(+) = 2-oxoglutarate + CO2 + NADPH
- phosphogluconate 2-dehydrogenase. (1) 6-phospho-D-gluconate + NADP(+) = 6-phospho-2-dehydro-D-gluconate + NADPH + H(+). (2) 6-phospho-D-gluconate + NAD(+) = 6-phospho-2-dehydro-D-gluconate + NADH + H(+)
- phosphogluconate dehydrogenase (NADP(+)-dependent, decarboxylating). 6-phospho-D-gluconate + NADP(+) = D-ribulose 5-phosphate + CO2 + NADPH
- L-gulonate 3-dehydrogenase. L-gulonate + NAD(+) = 3-dehydro-L-gulonate + NADH + H(+)
- L-arabinose 1-dehydrogenase. alpha-L-arabinopyanose + NAD(+) = L-arabinono-1,4-lactone + NADH + H(+)
- glucose 1-dehydrogenase [NAD(P)(+)]. (1) D-glucose + NADP(+) = D-glucono-1,5-lactone + NADPH + H(+). (2) D-glucose + NAD(+) = D-glucono-1,5-lactone + NADH + H(+)
- D-galactose 1-dehydrogenase. D-galactose + NAD(+) = D-galactono-1,4-lactone + NADH + H(+)
- glucose-6-phosphate dehydrogenase (NADP(+)). D-glucose 6-phosphate + NADP(+) = 6-phospho-D-glucono-1,5-lactone + NADPH + H(+)
- 3alpha-hydroxysteroid 3-dehydrogenase (Si-specific). (1) a 3alpha-hydroxysteroid + NAD(+) = a 3-oxosteroid + NADH + H(+). (2) a 3alpha-hydroxysteroid + NADP(+) = a 3-oxosteroid + NADPH + H(+)
- 3(or 17)beta-hydroxysteroid dehydrogenase. (1) testosterone + NAD(+) = androst-4-ene-3,17-dione + NADH + H(+). (2) testosterone + NADP(+) = androst-4-ene-3,17-dione + NADPH + H(+)
- 3alpha-hydroxycholanate dehydrogenase (NAD(+)). lithocholate + NAD(+) = 3-oxo-5beta-cholan-24-oate + NADH + H(+)
- 3alpha(or 20beta)-hydroxysteroid dehydrogenase. androstan-3alpha,17beta-diol + NAD(+) = 17beta-hydroxyandrostanone + NADH + H(+)
- allyl-alcohol dehydrogenase. allyl alcohol + NADP(+) = acrolein + NADPH + H(+)
- lactaldehyde reductase (NADPH). propane-1,2-diol + NADP(+) = (S)-lactaldehyde + NADPH + H(+)
- ribitol 2-dehydrogenase. ribitol + NAD(+) = D-ribulose + NADH + H(+)
- fructuronate reductase. D-mannonate + NAD(+) = keto-D-fructuronate + NADH + H(+)
- tagaturonate reductase. D-altronate + NAD(+) = keto-D-tagaturonate + NADH + H(+)
- 3-hydroxypropionate dehydrogenase. 3-hydroxypropanoate + NAD(+) = 3-oxopropanoate + NADH + H(+)
- 2-hydroxy-3-oxopropionate reductase. (1) (R)-glycerate + NADP(+) = 2-hydroxy-3-oxopropanoate + NADPH + H(+). (2) (R)-glycerate + NAD(+) = 2-hydroxy-3-oxopropanoate + NADH + H(+)
- 4-hydroxybutyrate dehydrogenase. 4-hydroxybutanoate + NAD(+) = succinate semialdehyde + NADH + H(+)
- 17beta-estradiol 17-dehydrogenase. (1) 17beta-estradiol + NAD(+) = estrone + NADH + H(+). (2) 17beta-estradiol + NADP(+) = estrone + NADPH + H(+)
- Transferred entry: 1.1.1.239 (3alpha-(17beta)-hydroxysteroid dehydrogenase (NAD(+)))
- testosterone 17beta-dehydrogenase (NADP(+)). testosterone + NADP(+) = androst-4-ene-3,17-dione + NADPH + H(+)
- pyridoxine 4-dehydrogenase. pyridoxine + NADP(+) = pyridoxal + NADPH + H(+)
- omega-hydroxydecanoate dehydrogenase. 10-hydroxydecanoate + NAD(+) = 10-oxodecanoate + NADH + H(+)
- mannitol 2-dehydrogenase. D-mannitol + NAD(+) = D-fructose + NADH + H(+)
- Transferred entry: 1.5.1.20 (methylenetetrahydrofolate reductase [NAD(P)H])
- gluconate 5-dehydrogenase. (1) D-gluconate + NADP(+) = 5-dehydro-D-gluconate + NADPH + H(+). (2) D-gluconate + NAD(+) = 5-dehydro-D-gluconate + NADH + H(+)
- Transferred entry: 1.2.1.3 (aldehyde dehydrogenase (NAD(+)))
- alcohol dehydrogenase [NAD(P)(+)]. (1) a primary alcohol + NAD(+) = an aldehyde + NADH + H(+). (2) a primary alcohol + NADP(+) = an aldehyde + NADPH + H(+)
- glycerol dehydrogenase (NADP(+)). glycerol + NADP(+) = D-glyceraldehyde + NADPH + H(+)
- octanol dehydrogenase. octan-1-ol + NAD(+) = octanal + NADH + H(+)
- Deleted entry
- (R)-aminopropanol dehydrogenase. (R)-1-aminopropan-2-ol + NAD(+) = aminoacetone + NADH + H(+)
- (S,S)-butanediol dehydrogenase. (S,S)-butane-2,3-diol + NAD(+) = (S)-acetoin + NADH + H(+)
- lactaldehyde reductase. (1) (R)-propane-1,2-diol + NAD(+) = (R)-lactaldehyde + NADH + H(+). (2) (S)-propane-1,2-diol + NAD(+) = (S)-lactaldehyde + NADH + H(+)
- methylglyoxal reductase (NADH). (R)-lactaldehyde + NAD(+) = methylglyoxal + NADH + H(+)
- glyoxylate reductase (NADP(+)). glycolate + NADP(+) = glyoxylate + NADPH + H(+)
- isopropanol dehydrogenase (NADP(+)). propan-2-ol + NADP(+) = acetone + NADPH + H(+)
- hydroxypyruvate reductase. (1) (R)-glycerate + NAD(+) = 3-hydroxypyruvate + NADH + H(+). (2) (R)-glycerate + NADP(+) = 3-hydroxypyruvate + NADPH + H(+)
- malate dehydrogenase (NADP(+)). (S)-malate + NADP(+) = oxaloacetate + NADPH + H(+)
- D-malate dehydrogenase (decarboxylating). (R)-malate + NAD(+) = pyruvate + CO2 + NADH
- dimethylmalate dehydrogenase. (R)-3,3-dimethylmalate + NAD(+) = 3-methyl-2-oxobutanoate + CO2 + NADH
- 3-isopropylmalate dehydrogenase. (2R,3S)-3-isopropylmalate + NAD(+) = 4-methyl-2-oxopentanoate + CO2 + NADH
- ketol-acid reductoisomerase (NADP(+)). (1) (2R)-2,3-dihydroxy-3-methylbutanoate + NADP(+) = (2S)-2-acetolactate + NADPH + H(+). (2) (2R,3R)-2,3-dihydroxy-3-methylpentanoate + NADP(+) = (S)-2-ethyl-2-hydroxy-3-oxobutanoate + NADPH + H(+)
- homoisocitrate dehydrogenase. (2R,3S)-homoisocitrate + NAD(+) = 2-oxoadipate + CO2 + NADH
- hydroxymethylglutaryl-CoA reductase. (R)-mevalonate + 2 NAD(+) + CoA = (3S)-3-hydroxy-3-methylglutaryl-CoA + 2 NADH + 2 H(+)
- Transferred entry: 1.1.1.86 (ketol-acid reductoisomerase (NADP(+)))
- aryl-alcohol dehydrogenase. an aromatic primary alcohol + NAD(+) = an aromatic aldehyde + NADH + H(+)
- aryl-alcohol dehydrogenase (NADP(+)). an aromatic primary alcohol + NADP(+) = an aromatic aldehyde + NADPH + H(+)
- oxaloglycolate reductase (decarboxylating). (1) (R)-glycerate + CO2 + NAD(+) = 2-hydroxy-3-oxosuccinate + NADH + 2 H(+). (2) (R)-glycerate + CO2 + NADP(+) = 2-hydroxy-3-oxosuccinate + NADPH + 2 H(+)
- tartrate dehydrogenase. tartrate + NAD(+) = 2-hydroxy-3-oxosuccinate + NADH + H(+)
- glycerol-3-phosphate dehydrogenase [NAD(P)(+)]. (1) sn-glycerol 3-phosphate + NAD(+) = dihydroxyacetone phosphate + NADH + H(+). (2) sn-glycerol 3-phosphate + NADP(+) = dihydroxyacetone phosphate + NADPH + H(+)
- phosphoglycerate dehydrogenase. (2R)-3-phosphoglycerate + NAD(+) = 3-phosphooxypyruvate + NADH + H(+)
- Transferred entry: 1.1.1.37 ((S)-malate dehydrogenase (NAD(+), oxaloacetate-forming))
- 3-hydroxybenzyl-alcohol dehydrogenase. 3-hydroxybenzyl alcohol + NADP(+) = 3-hydroxybenzaldehyde + NADPH + H(+)
- (R)-2-hydroxy-fatty-acid dehydrogenase. (R)-2-hydroxyoctadecanoate + NAD(+) = 2-oxooctadecanoate + NADH + H(+)
- (S)-2-hydroxy-fatty-acid dehydrogenase. (S)-2-hydroxyoctadecanoate + NAD(+) = 2-oxooctadecanoate + NADH + H(+)
- 3-oxoacyl-[acyl-carrier-protein] reductase. a (3R)-hydroxyacyl-[ACP] + NADP(+) = a 3-oxoacyl-[ACP] + NADPH + H(+)
- acylglycerone-phosphate reductase. 1-hexadecanoyl-sn-glycero-3-phosphate + NADP(+) = 1-hexadecanoylglycerone 3-phosphate + NADPH + H(+)
- 3-dehydrosphinganine reductase. sphinganine + NADP(+) = 3-oxosphinganine + NADPH + H(+)
- L-threonine 3-dehydrogenase. L-threonine + NAD(+) = (2S)-2-amino-3-oxobutanoate + NADH + H(+)
- 4-oxoproline reductase. cis-4-hydroxy-L-proline + NAD(+) = 4-oxo-L-proline + NADH + H(+)
- all-trans-retinol dehydrogenase (NAD(+)). all-trans-retinol--[retinol-binding protein] + NAD(+) = all-trans-retinal--[retinol-binding protein] + NADH + H(+)
- pantoate 4-dehydrogenase. (R)-pantoate + NAD(+) = (R)-4-dehydropantoate + NADH + H(+)
- pyridoxal 4-dehydrogenase. pyridoxal + NAD(+) = 4-pyridoxolactone + NADH + H(+)
- carnitine 3-dehydrogenase. carnitine + NAD(+) = 3-dehydrocarnitine + NADH + H(+)
- Transferred entry: 1.3.1.28 (2,3-dihydro-2,3-dihydroxybenzoate dehydrogenase)
- aromatic 2-oxoacid reductase. (1) (R)-3-phenyllactate + NAD(+) = 3-phenylpyruvate + NADH + H(+). (2) (2R)-2-hydroxy-3-(4-hydroxyphenyl)propanoate + NAD(+) = 3-(4-hydroxyphenyl)pyruvate + NADH + H(+). (3) 3-(indol-3-yl)lactate + NAD(+) = indole-3-pyruvate + NADH + H(+)
- 3-(imidazol-5-yl)lactate dehydrogenase. (1) (S)-3-(imidazol-5-yl)lactate + NAD(+) = 3-(imidazol-5-yl)pyruvate + NADH + H(+). (2) (S)-3-(imidazol-5-yl)lactate + NADP(+) = 3-(imidazol-5-yl)pyruvate + NADPH + H(+)
- indanol dehydrogenase. (1) (S)-indan-1-ol + NAD(+) = indan-1-one + NADH + H(+). (2) (S)-indan-1-ol + NADP(+) = indan-1-one + NADPH + H(+)
- L-xylose 1-dehydrogenase. L-xylose + NADP(+) = L-xylono-1,4-lactone + NADPH + H(+)
- apiose 1-reductase. D-apiitol + NAD(+) = aldehydo-D-apiose + NADH + H(+)
- ribose 1-dehydrogenase (NADP(+)). D-ribose + NADP(+) + H2O = D-ribonate + NADPH + 2 H(+)
- D-arabinose 1-dehydrogenase (NAD(+)). D-arabinose + NAD(+) = D-arabinono-1,4-lactone + NADH + H(+)
- D-arabinose 1-dehydrogenase [NAD(P)(+)]. (1) D-arabinose + NADP(+) = D-arabinono-1,4-lactone + NADPH + H(+). (2) D-arabinose + NAD(+) = D-arabinono-1,4-lactone + NADH + H(+)
- glucose 1-dehydrogenase (NAD(+)). D-glucose + NAD(+) = D-glucono-1,5-lactone + NADH + H(+)
- glucose 1-dehydrogenase (NADP(+)). D-glucose + NADP(+) = D-glucono-1,5-lactone + NADPH + H(+)
- galactose 1-dehydrogenase (NADP(+)). D-galactose + NADP(+) = D-galactono-1,5-lactone + NADPH + H(+)
- aldose 1-dehydrogenase (NAD(+)). an aldopyranose + NAD(+) = aldono-1,5-lactone + NADH + H(+)
- D-threo-aldose 1-dehydrogenase. a D-threo-aldose + NAD(+) = a D-threo-aldono-1,5-lactone + NADH + H(+)
- sorbose 5-dehydrogenase (NADP(+)). keto-L-sorbose + NADP(+) = 5-dehydro-D-fructose + NADPH + H(+)
- fructose 5-dehydrogenase (NADP(+)). D-fructose + NADP(+) = 5-dehydro-D-fructose + NADPH + H(+)
- 2-deoxy-D-gluconate 3-dehydrogenase. 2-deoxy-D-gluconate + NAD(+) = 3-dehydro-2-deoxy-D-gluconate + NADH + H(+)
- 2-dehydro-3-deoxy-D-gluconate 6-dehydrogenase. 2-dehydro-3-deoxy-D-gluconate + NADP(+) = (4S,5S)-4,5-dihydroxy-2,6-dioxohexanoate + NADPH + H(+)
- 2-dehydro-3-deoxy-D-gluconate 5-dehydrogenase. 2-dehydro-3-deoxy-D-gluconate + NAD(+) = 3-deoxy-D-glycero-2,5-hexodiulosonate + NADH + H(+)
- Deleted entry
- L-threonate 3-dehydrogenase. L-threonate + NAD(+) = 3-dehydro-D-erythronate + NADH + H(+)
- 3-dehydro-L-gulonate 2-dehydrogenase. (1) 3-dehydro-L-gulonate + NAD(+) = 2,3-dioxo-L-gulonate + NADH + H(+). (2) 3-dehydro-L-gulonate + NADP(+) = 2,3-dioxo-L-gulonate + NADPH + H(+)
- mannuronate reductase. (1) D-mannonate + NAD(+) = D-mannuronate + NADH + H(+). (2) D-mannonate + NADP(+) = D-mannuronate + NADPH + H(+)
- GDP-mannose 6-dehydrogenase. GDP-alpha-D-mannose + 2 NAD(+) + H2O = GDP-alpha-D-mannuronate + 2 NADH + 3 H(+)
- dTDP-4-dehydrorhamnose reductase. dTDP-beta-L-rhamnose + NADP(+) = dTDP-4-dehydro-beta-L-rhamnose + NADPH + H(+)
- dTDP-6-deoxy-L-talose 4-dehydrogenase. dTDP-6-deoxy-beta-L-talose + NADP(+) = dTDP-4-dehydro-beta-L-rhamnose + NADPH + H(+)
- GDP-6-deoxy-D-talose 4-dehydrogenase. (1) GDP-6-deoxy-alpha-D-talose + NADP(+) = GDP-4-dehydro-alpha-D-rhamnose + NADPH + H(+). (2) GDP-6-deoxy-alpha-D-talose + NAD(+) = GDP-4-dehydro-alpha-D-rhamnose + NADH + H(+)
- UDP-N-acetylglucosamine 6-dehydrogenase. UDP-N-acetyl-alpha-D-glucosamine + 2 NAD(+) + H2O = UDP-2-acetamido-2-deoxy-alpha-D-glucuronate + 2 NADH + 3 H(+)
- ribitol-5-phosphate 2-dehydrogenase. (1) D-ribitol 5-phosphate + NADP(+) = D-ribulose 5-phosphate + NADPH + H(+). (2) D-ribitol 5-phosphate + NAD(+) = D-ribulose 5-phosphate + NADH + H(+)
- mannitol 2-dehydrogenase (NADP(+)). D-mannitol + NADP(+) = D-fructose + NADPH + H(+)
- Transferred entry: 1.1.1.21 (aldose reductase)
- sorbitol-6-phosphate 2-dehydrogenase. D-sorbitol 6-phosphate + NAD(+) = beta-D-fructose 6-phosphate + NADH + H(+)
- 15-hydroxyprostaglandin dehydrogenase (NAD(+)). prostaglandin E2 + NAD(+) = 15-oxoprostaglandin E2 + NADH + H(+)
- D-pinitol dehydrogenase. 5D-5-O-methyl-chiro-inositol + NADP(+) = 2D-5-O-methyl-2,3,5/4,6-pentahydroxycyclohexanone + NADPH + H(+)
- sequoyitol dehydrogenase. 1D-5-O-methyl-myo-inositol + NAD(+) = 2D-5-O-methyl-2,3,5/4,6-pentahydroxycyclohexanone + NADH + H(+)
- perillyl-alcohol dehydrogenase. perillyl alcohol + NAD(+) = perillyl aldehyde + NADH + H(+)
- 3beta-hydroxy-Delta(5)-steroid dehydrogenase. a 3beta-hydroxy-Delta(5)-steroid + NAD(+) = a 3-oxo-Delta(5)-steroid + NADH + H(+)
- 11beta-hydroxysteroid dehydrogenase. an 11beta-hydroxysteroid + NADP(+) = an 11-oxosteroid + NADPH + H(+)
- 16alpha-hydroxysteroid dehydrogenase. (1) a 16alpha-hydroxysteroid + NADP(+) = a 16-oxosteroid + NADPH + H(+). (2) a 16alpha-hydroxysteroid + NAD(+) = a 16-oxosteroid + NADH + H(+)
- estradiol 17alpha-dehydrogenase. (1) 17alpha-estradiol + NAD(+) = estrone + NADH + H(+). (2) 17alpha-estradiol + NADP(+) = estrone + NADPH + H(+)
- 20alpha-hydroxysteroid dehydrogenase. (1) (17R,20S)-17,20-dihydroxypregn-4-en-3-one + NAD(+) = 17alpha-hydroxyprogesterone + NADH + H(+). (2) (17R,20S)-17,20-dihydroxypregn-4-en-3-one + NADP(+) = 17alpha-hydroxyprogesterone + NADPH + H(+)
- 21-hydroxysteroid dehydrogenase (NAD(+)). pregnan-21-ol + NAD(+) = pregnan-21-al + NADH + H(+)
- 21-hydroxysteroid dehydrogenase (NADP(+)). pregnan-21-ol + NADP(+) = pregnan-21-al + NADPH + H(+)
- 3alpha-hydroxy-5beta-androstane-17-one 3alpha-dehydrogenase. 3alpha-hydroxy-5beta-androstan-17-one + NAD(+) = 5beta-androstane-3,17-dione + NADH + H(+)
- sepiapterin reductase (L-erythro-7,8-dihydrobiopterin forming). (1) L-erythro-7,8-dihydrobiopterin + NADP(+) = L-sepiapterin + NADPH + H(+). (2) (6R)-L-erythro-5,6,7,8-tetrahydrobiopterin + 2 NADP(+) = 6-pyruvoyl-5,6,7,8-tetrahydropterin + 2 NADPH + 2 H(+)
- ureidoglycolate dehydrogenase [NAD(P)(+)]. (1) (S)-ureidoglycolate + NAD(+) = N-carbamoyl-2-oxoglycine + NADH + H(+). (2) (S)-ureidoglycolate + NADP(+) = N-carbamoyl-2-oxoglycine + NADPH + H(+)
- Transferred entry: 1.1.1.87 (homoisocitrate dehydrogenase)
- glycerol 2-dehydrogenase (NADP(+)). glycerol + NADP(+) = dihydroxyacetone + NADPH + H(+)
- 3-hydroxybutyryl-CoA dehydrogenase. (3S)-3-hydroxybutanoyl-CoA + NADP(+) = acetoacetyl-CoA + NADPH + H(+)
- Transferred entry: 1.3.1.98 (UDP-N-acetylmuramate dehydrogenase)
- 7alpha-hydroxysteroid dehydrogenase. cholate + NAD(+) = 3alpha,12alpha-dihydroxy-7-oxo-5beta-cholanate + NADH + H(+)
- dihydrobunolol dehydrogenase. dihydrobunolol + NADP(+) = bunolol + NADPH + H(+)
- Deleted entry
- erythrulose reductase. D-threitol + NADP(+) = D-erythrulose + NADPH + H(+)
- cyclopentanol dehydrogenase. cyclopentanol + NAD(+) = cyclopentanone + NADH + H(+)
- hexadecanol dehydrogenase. hexadecan-1-ol + NAD(+) = hexadecanal + NADH + H(+)
- 2-alkyn-1-ol dehydrogenase. 2-butyne-1,4-diol + NAD(+) = 4-hydroxy-2-butynal + NADH + H(+)
- hydroxycyclohexanecarboxylate dehydrogenase. (1S,3R,4S)-3,4-dihydroxycyclohexane-1-carboxylate + NAD(+) = (1S,4S)-4-hydroxy-3-oxocyclohexane-1-carboxylate + NADH + H(+)
- hydroxymalonate dehydrogenase. hydroxymalonate + NAD(+) = oxomalonate + NADH + H(+)
- 2-dehydropantolactone reductase (Re-specific). (R)-pantolactone + NADP(+) = 2-dehydropantolactone + NADPH + H(+)
- 2-dehydropantoate 2-reductase. (R)-pantoate + NADP(+) = 2-dehydropantoate + NADPH + H(+)
- 3beta-hydroxysteroid-4alpha-carboxylate 3-dehydrogenase (decarboxylating). (1) a 3beta-hydroxysteroid-4alpha-carboxylate + NADP(+) = a 3-oxosteroid + CO2 + NADPH. (2) a 3beta-hydroxysteroid-4alpha-carboxylate + NAD(+) = a 3-oxosteroid + CO2 + NADH
- Transferred entry: 1.5.1.20 (methylenetetrahydrofolate reductase [NAD(P)H])
- 2-oxoadipate reductase. 2-hydroxyadipate + NAD(+) = 2-oxoadipate + NADH + H(+)
- L-rhamnose 1-dehydrogenase. L-rhamnofuranose + NAD(+) = L-rhamnono-1,4-lactone + NADH + H(+)
- cyclohexane-1,2-diol dehydrogenase. trans-cyclohexane-1,2-diol + NAD(+) = 2-hydroxycyclohexan-1-one + NADH + H(+)
- D-xylose 1-dehydrogenase. D-xylose + NAD(+) = D-xylono-1,5-lactone + NADH + H(+)
- 12alpha-hydroxysteroid dehydrogenase. cholate + NADP(+) = 3alpha,7alpha-dihydroxy-12-oxo-5beta-cholanate + NADPH + H(+)
- glycerol-3-phosphate 1-dehydrogenase (NADP(+)). sn-glycerol 3-phosphate + NADP(+) = D-glyceraldehyde 3-phosphate + NADPH + H(+)
- 3-hydroxy-2-methylbutyryl-CoA dehydrogenase. (2S,3S)-3-hydroxy-2-methylbutanoyl-CoA + NAD(+) = 2-methyl-3-oxobutanoyl-CoA + NADH + H(+)
- D-xylose 1-dehydrogenase (NADP(+), D-xylono-1,5-lactone-forming). D-xylose + NADP(+) = D-xylono-1,5-lactone + NADPH + H(+)
- Transferred entry: 1.1.1.131 (mannuronate reductase)
- cholest-5-ene-3beta,7alpha-diol 3beta-dehydrogenase. 7alpha-hydroxycholesterol + NAD(+) = 7alpha-hydroxycholest-4-en-3-one + NADH + H(+)
- Transferred entry: 1.1.1.198 ((+)-borneol dehydrogenase), 1.1.1.227 ((-)-borneol dehydrogenase) and 1.1.1.228 ((+)-sabinol dehydrogenase)
- geraniol dehydrogenase (NADP(+)). (2E)-geraniol + NADP(+) = (2E)-geranial + NADPH + H(+)
- carbonyl reductase (NADPH). a secondary alcohol + NADP(+) = a ketone + NADPH + H(+)
- L-glycol dehydrogenase. (1) an L-glycol + NADP(+) = a 2-hydroxycarbonyl + NADPH + H(+). (2) an L-glycol + NAD(+) = a 2-hydroxycarbonyl + NADH + H(+)
- dTDP-galactose 6-dehydrogenase. dTDP-D-galactose + 2 NADP(+) + H2O = dTDP-D-galacturonate + 2 NADPH + 3 H(+)
- GDP-4-dehydro-D-rhamnose reductase. (1) GDP-alpha-D-rhamnose + NAD(+) = GDP-4-dehydro-alpha-D-rhamnose + NADH + H(+). (2) GDP-alpha-D-rhamnose + NADP(+) = GDP-4-dehydro-alpha-D-rhamnose + NADPH + H(+). (3) GDP-6-deoxy-alpha-D-talose + NADP(+) = GDP-4-dehydro-alpha-D-rhamnose + NADPH + H(+). (4) GDP-6-deoxy-alpha-D-talose + NAD(+) = GDP-4-dehydro-alpha-D-rhamnose + NADH + H(+)
- prostaglandin-F synthase. prostaglandin F2alpha + NADP(+) = prostaglandin D2 + NADPH + H(+)
- prostaglandin-E2 9-reductase. prostaglandin F2alpha + NADP(+) = prostaglandin E2 + NADPH + H(+)
- indole-3-acetaldehyde reductase (NADH). indole-3-ethanol + NAD(+) = indole-3-acetaldehyde + NADH + H(+)
- indole-3-acetaldehyde reductase (NADPH). indole-3-ethanol + NADP(+) = indole-3-acetaldehyde + NADPH + H(+)
- long-chain-alcohol dehydrogenase. a long-chain primary fatty alcohol + 2 NAD(+) + H2O = a long-chain fatty acid + 2 NADH + 3 H(+)
- 5-amino-6-(5-phosphoribosylamino)uracil reductase. 5-amino-6-(5-phospho-D-ribitylamino)uracil + NADP(+) = 5-amino-6-(5-phospho-D-ribosylamino)uracil + NADPH + H(+)
- coniferyl-alcohol dehydrogenase. (E)-coniferol + NADP(+) = (E)-coniferaldehyde + NADPH + H(+)
- cinnamyl-alcohol dehydrogenase. (E)-cinnamyl alcohol + NADP(+) = (E)-cinnamaldehyde + NADPH + H(+)
- 15-hydroxyprostaglandin-D dehydrogenase (NADP(+)). prostaglandin D2 + NADP(+) = 15-oxoprostaglandin D2 + NADPH + H(+)
- 15-hydroxyprostaglandin dehydrogenase (NADP(+)). prostaglandin E1 + NADP(+) = 15-oxoprostaglandin E1 + NADPH + H(+)
- (+)-borneol dehydrogenase. (1R,2S,4R)-borneol + NAD(+) = (1R,4R)-camphor + NADH + H(+)
- (S)-usnate reductase. (6R)-2-acetyl-6-(3-acetyl-2,4,6-trihydroxy-5-methylphenyl)-3-hydroxy-6-methylcyclohexa-2,4-dien-1-one + NAD(+) = (S)-usnate + NADH + 2 H(+)
- aldose-6-phosphate reductase (NADPH). D-sorbitol 6-phosphate + NADP(+) = aldehydo-D-glucose 6-phosphate + NADPH + H(+)
- 7beta-hydroxysteroid dehydrogenase (NADP(+)). a 7beta-hydroxysteroid + NADP(+) = a 7-oxosteroid + NADPH + H(+)
- 1,3-propanediol dehydrogenase. propane-1,3-diol + NAD(+) = 3-hydroxypropanal + NADH + H(+)
- uronate dehydrogenase. (1) beta-D-galacturonate + NAD(+) = D-galactaro-1,5-lactone + NADH + H(+). (2) beta-D-glucuronate + NAD(+) = D-glucaro-1,5-lactone + NADH + H(+)
- Transferred entry: 1.17.1.4 (xanthine dehydrogenase)
- IMP dehydrogenase. IMP + NAD(+) + H2O = XMP + NADH + H(+)
- tropinone reductase I. tropine + NADP(+) = tropinone + NADPH + H(+)
- (-)-menthol dehydrogenase. (-)-menthol + NADP(+) = (1R,4S)-menthone + NADPH + H(+)
- (+)-neomenthol dehydrogenase. (+)-neomenthol + NADP(+) = (1R,4S)-menthone + NADPH + H(+)
- 3(or 17)alpha-hydroxysteroid dehydrogenase. (1) androsterone + NADP(+) = 5alpha-androstan-3,17-dione + NADPH + H(+). (2) androsterone + NAD(+) = 5alpha-androstan-3,17-dione + NADH + H(+)
- 3beta-(or 20alpha)-hydroxysteroid dehydrogenase. 5alpha-androstane-3beta,17beta-diol + NADP(+) = 17beta-hydroxy-5alpha-androstan-3-one + NADPH + H(+)
- long-chain-3-hydroxyacyl-CoA dehydrogenase. a long-chain (3S)-3-hydroxy fatty acyl-CoA + NAD(+) = a long-chain 3-oxo-fatty acyl-CoA + NADH + H(+)
- 3-oxoacyl-[acyl-carrier-protein] reductase (NADH). a (3R)-hydroxyacyl-[ACP] + NAD(+) = a 3-oxoacyl-[ACP] + NADH + H(+)
- 3alpha-hydroxysteroid dehydrogenase (Re-specific). (1) a 3alpha-hydroxysteroid + NAD(+) = a 3-oxosteroid + NADH + H(+). (2) a 3alpha-hydroxysteroid + NADP(+) = a 3-oxosteroid + NADPH + H(+)
- 2-dehydropantolactone reductase (Si-specific). (R)-pantolactone + NADP(+) = 2-dehydropantolactone + NADPH + H(+)
- gluconate 2-dehydrogenase. D-gluconate + NADP(+) = 2-dehydro-D-gluconate + NADPH + H(+)
- farnesol dehydrogenase. (2E,6E)-farnesol + NADP(+) = (2E,6E)-farnesal + NADPH + H(+)
- benzyl-2-methyl-hydroxybutyrate dehydrogenase. benzyl (2R,3S)-2-methyl-3-hydroxybutanoate + NADP(+) = benzyl 2-methyl-3-oxobutanoate + NADPH + H(+)
- morphine 6-dehydrogenase. (1) morphine + NAD(+) = morphinone + NADH + H(+). (2) morphine + NADP(+) = morphinone + NADPH + H(+)
- dihydroflavanol 4-reductase. a (2R,3S,4S)-leucoanthocyanidin + NADP(+) = a (2R,3R)-dihydroflavonol + NADPH + H(+)
- 6-pyruvoyltetrahydropterin 2'-reductase. 6-lactoyl-5,6,7,8-tetrahydropterin + NADP(+) = 6-pyruvoyl-5,6,7,8-tetrahydropterin + NADPH + H(+)
- vomifoliol dehydrogenase. (6S,9R)-vomifoliol + NAD(+) = (6S)-6-hydroxy-3-oxo-alpha-ionone + NADH + H(+)
- Transferred entry: 1.1.1.110 (aromatic 2-oxoacid reductase)
- isopiperitenol dehydrogenase. (1S,6R)-isopiperitenol + NAD(+) = (6R)-isopiperitenone + NADH + H(+)
- mannose-6-phosphate 6-reductase. D-mannitol 1-phosphate + NADP(+) = D-mannose 6-phosphate + NADPH + H(+)
- chlordecone reductase. chlordecone alcohol + NADP(+) = chlordecone + NADPH + H(+)
- trans-4-hydroxycyclohexanecarboxylate dehydrogenase. trans-4-hydroxycyclohexane-1-carboxylate + NAD(+) = 4-oxocyclohexane-1-carboxylate + NADH + H(+)
- (-)-borneol dehydrogenase. (1S,2R,4S)-borneol + NAD(+) = (1S,4S)-camphor + NADH + H(+)
- (+)-sabinol dehydrogenase. (1S,3R,5S)-sabinol + NAD(+) = (1S,5S)-sabinone + NADH + H(+)
- diethyl 2-methyl-3-oxosuccinate reductase. diethyl (2R,3R)-2-methyl-3-hydroxysuccinate + NADP(+) = diethyl 2-methyl-3-oxosuccinate + NADPH + H(+)
- 3alpha-hydroxyglycyrrhetinate dehydrogenase. 3alpha-hydroxyglycyrrhetinate + NADP(+) = 3-oxoglycyrrhetinate + NADPH + H(+)
- 15-hydroxyprostaglandin-I dehydrogenase (NADP(+)). prostaglandin I2 + NADP(+) = 15-dehydro-prostaglandin I2 + NADPH + H(+)
- 15-hydroxyicosatetraenoate dehydrogenase. (1) (15S)-hydroxy-(5Z,8Z,11Z,13E)-eicosatetraenoate + NAD(+) = 15-oxo-(5Z,8Z,11Z,13E)-eicosatetraenoate + NADH + H(+). (2) (15S)-hydroxy-(5Z,8Z,11Z,13E)-eicosatetraenoate + NADP(+) = 15-oxo-(5Z,8Z,11Z,13E)-eicosatetraenoate + NADPH + H(+)
- N-acylmannosamine 1-dehydrogenase. an N-acyl-D-mannosamine + NAD(+) = an N-acyl-D-mannosaminolactone + NADH + H(+)
- flavanone 4-reductase. (2S)-flavan-4-ol + NADP(+) = (2S)-flavanone + NADPH + H(+)
- 8-oxocoformycin reductase. coformycin + NADP(+) = 8-oxocoformycin + NADPH + H(+)
- tropinone reductase II. pseudotropine + NADP(+) = tropinone + NADPH + H(+)
- hydroxyphenylpyruvate reductase. (1) (2R)-2-hydroxy-3-(4-hydroxyphenyl)propanoate + NADP(+) = 3-(4-hydroxyphenyl)pyruvate + NADPH + H(+). (2) (2R)-2-hydroxy-3-(4-hydroxyphenyl)propanoate + NAD(+) = 3-(4-hydroxyphenyl)pyruvate + NADH + H(+). (3) (2R)-3-(3,4-dihydroxyphenyl)lactate + NAD(+) = 3-(3,4-dihydroxyphenyl)pyruvate + NADH + H(+). (4) (2R)-3-(3,4-dihydroxyphenyl)lactate + NADP(+) = 3-(3,4-dihydroxyphenyl)pyruvate + NADPH + H(+)
- 12beta-hydroxysteroid dehydrogenase. 3alpha,7alpha,12beta-trihydroxy-5beta-cholanate + NADP(+) = 3alpha,7alpha-dihydroxy-12-oxo-5beta-cholanate + NADPH + H(+)
- 3alpha-(17beta)-hydroxysteroid dehydrogenase (NAD(+)). testosterone + NAD(+) = androst-4-ene-3,17-dione + NADH + H(+)
- N-acetylhexosamine 1-dehydrogenase. N-acetyl-alpha-D-glucosamine + NAD(+) + H2O = N-acetyl-D-glucosaminate + NADH + 2 H(+)
- 6-endo-hydroxycineole dehydrogenase. 2-exo-hydroxy-1,8-cineole + NAD(+) = 6-oxocineole + NADH + H(+)
- Transferred entry: 1.3.1.69 (zeatin reductase)
- carveol dehydrogenase. (1S,5R)-carveol + NADP(+) = (R)-carvone + NADPH + H(+)

These make up enzyme class EC 1.1.1.-: Oxidoreductases > Acting on the CH-OH group of donors > With NAD(+) or NADP(+) as acceptor. (part 1 of 2)
